Curated chemical-gene interactions, Comparative Toxicogenomics Database
Organism: Homo sapiens

Interactions in context:
- CHRM2 protein binds to the compound (PMID 16641315)
- [CHRM2 protein binds to the compound] affects the reaction [CHRM2 protein binds to N-Methylscopolamine] (PMID 16641315)
- CHRM5 protein binds to the compound (PMID 16641315)
- [CHRM5 protein binds to the compound] affects the reaction [CHRM5 protein binds to N-Methylscopolamine] (PMID 16641315)

Compound: dimethyl-W84 (MeSH C113497)
